One subsystem of iYali, a genome-scale metabolic model of Yarrowia lipolytica: 77 reactions and 29 genes.

1. ATPase, cytosolic, EC 3.6.1.5, 3.6.3.6
   ATP [cytoplasm] + H2O [cytoplasm] => ADP [cytoplasm] + H+ [extracellular] + phosphate [cytoplasm]
   Genes: YALI0B22066g
   Evidence: PMID 10409709
   Note: Reaction included due to orthology and bidirectional BLAST with S. cerevisiae gene, added by getModelFromHomology, manual curated grRules

2. carbamoyl-phosphate synthase (glutamine-hydrolysing), EC 2.1.3.2, 6.3.5.5
   2 ATP + bicarbonate + H2O + L-glutamine => 2 ADP + carbamoyl phosphate + 2 H+ + L-glutamate + phosphate  (cytoplasm)
   Genes: YALI0E09493g or (YALI0C23969g and YALI0D07370g)
   Note: Reaction included due to orthology and bidirectional BLAST with S. cerevisiae gene, added by getModelFromHomology, manual curated grRules

3. aspartate carbamoyltransferase, EC 2.1.3.2, 6.3.5.5
   carbamoyl phosphate + L-aspartate => H+ + N-carbamoyl-L-aspartate + phosphate  (cytoplasm)
   Genes: YALI0C23969g or YALI0D07370g or YALI0E09493g
   Note: Reaction included due to bidirectional BLAST with S. cerevisiae gene, added by getModelFromHomology

4. dihydroorotase, EC 3.5.2.3
   (S)-dihydroorotate + H2O <=> H+ + N-carbamoyl-L-aspartate  (cytoplasm)
   Genes: YALI0F22781g
   Evidence: PMID 2897615
   Note: Reaction included due to orthology and bidirectional BLAST with S. cerevisiae gene, added by getModelFromHomology

5. cytidine deaminase, EC 3.5.4.5
   cytidine + H+ + H2O => ammonium + uridine  (cytoplasm)
   Genes: YALI0D17072g
   Note: Reaction included due to orthology with S. cerevisiae gene, added by getModelFromHomology

6. uridine kinase (ATP:uridine), EC 2.7.1.48
   ATP + uridine => ADP + H+ + UMP  (cytoplasm)
   Genes: YALI0E31009g
   Note: Reaction included due to orthology and bidirectional BLAST with S. cerevisiae gene, added by getModelFromHomology

7. UMP kinase, EC 2.7.4.14
   ATP + UMP <=> ADP + UDP  (cytoplasm)
   Genes: YALI0F09339g
   Note: Reaction included due to orthology and bidirectional BLAST with S. cerevisiae gene, added by getModelFromHomology

8. UTP:uridine 5'-phosphotransferase, EC 2.7.1.48
   uridine + UTP <=> H+ + UDP + UMP  (cytoplasm)
   Genes: YALI0E31009g
   Note: Reaction curated by previous model reconstruction (iNL895, iYL619_PCP, etc.)

9. ITP:uridine 5'-phosphotransferase, EC 2.7.1.48
   ITP + uridine <=> H+ + IDP + UMP  (cytoplasm)
   Genes: YALI0E31009g
   Note: Reaction curated by previous model reconstruction (iNL895, iYL619_PCP, etc.)

10. nucleoside diphosphatase, EC 3.6.1.5
   H2O + IDP => H+ + IMP + phosphate  (cytoplasm)
   Genes: YALI0C19712g
   Note: Reaction included due to orthology and bidirectional BLAST with S. cerevisiae gene, added by getModelFromHomology

11. nucleoside diphosphate kinase, EC 2.7.4.6
   ATP + IDP <=> ADP + ITP  (cytoplasm)
   Genes: YALI0F09229g
   Note: Reaction included due to orthology with S. cerevisiae gene, added by getModelFromHomology

12. nucleoside triphosphatase, EC 3.6.1.5
   H2O + ITP => H+ + IDP + phosphate  (cytoplasm)
   Genes: YALI0C19712g
   Note: Reaction included due to orthology and bidirectional BLAST with S. cerevisiae gene, added by getModelFromHomology

13. ITP:cytidine 5'-phosphotransferase, EC 2.7.1.48
   cytidine + ITP <=> CMP + H+ + IDP  (cytoplasm)
   Genes: YALI0E31009g
   Note: Reaction curated by previous model reconstruction (iNL895, iYL619_PCP, etc.)

14. dATP:uridine 5'-phosphotransferase, EC 2.7.1.48
   dATP + uridine <=> dADP + H+ + UMP  (cytoplasm)
   Genes: YALI0E31009g
   Note: Reaction curated by previous model reconstruction (iNL895, iYL619_PCP, etc.)

15. nucleoside diphosphate kinase, EC 2.7.4.6
   ATP + dADP <=> ADP + dATP  (cytoplasm)
   Genes: YALI0F09229g
   Note: Reaction included due to orthology with S. cerevisiae gene, added by getModelFromHomology

16. dATP:cytidine 5'-phosphotransferase, EC 2.7.1.48
   cytidine + dATP <=> CMP + dADP + H+  (cytoplasm)
   Genes: YALI0E31009g
   Note: Reaction curated by previous model reconstruction (iNL895, iYL619_PCP, etc.)

17. dGTP:uridine 5'-phosphotransferase, EC 2.7.1.48
   dGTP + uridine <=> dGDP + H+ + UMP  (cytoplasm)
   Genes: YALI0E31009g
   Note: Reaction curated by previous model reconstruction (iNL895, iYL619_PCP, etc.)

18. nucleoside diphosphate kinase, EC 2.7.4.6
   ATP + dGDP <=> ADP + dGTP  (cytoplasm)
   Genes: YALI0F09229g
   Note: Reaction included due to orthology with S. cerevisiae gene, added by getModelFromHomology

19. dGTP:cytidine 5'-phosphotransferase, EC 2.7.1.48
   cytidine + dGTP <=> CMP + dGDP + H+  (cytoplasm)
   Genes: YALI0E31009g
   Note: Reaction curated by previous model reconstruction (iNL895, iYL619_PCP, etc.)

20. dTTP:uridine 5'-phosphotransferase, EC 2.7.1.48
   dTTP + uridine <=> dTDP + H+ + UMP  (cytoplasm)
   Genes: YALI0E31009g
   Note: Reaction curated by previous model reconstruction (iNL895, iYL619_PCP, etc.)

21. dTMP kinase, EC 2.7.4.9
   ATP + dTMP <=> ADP + dTDP  (cytoplasm)
   Genes: YALI0C13354g
   Note: Reaction included due to orthology and bidirectional BLAST with S. cerevisiae gene, added by getModelFromHomology

22. nucleoside diphosphate kinase, EC 2.7.4.6
   ATP + dTDP <=> ADP + dTTP  (cytoplasm)
   Genes: YALI0F09229g
   Note: Reaction included due to orthology with S. cerevisiae gene, added by getModelFromHomology

23. dTTP:cytidine 5'-phosphotransferase, EC 2.7.1.48
   cytidine + dTTP <=> CMP + dTDP + H+  (cytoplasm)
   Genes: YALI0E31009g
   Note: Reaction curated by previous model reconstruction (iNL895, iYL619_PCP, etc.)

24. dTDP phosphohydrolase, EC 3.6.1.5
   dTDP + H2O => dTMP + H+ + phosphate  (cytoplasm)
   Genes: YALI0C19712g
   Note: Reaction included from KEGG

25. dTTP nucleotidohydrolase, EC 3.6.1.5
   dTTP + H2O => dTDP + H+ + phosphate  (cytoplasm)
   Genes: YALI0C19712g
   Note: Reaction included from KEGG

26. dCTP:uridine 5'-phosphotransferase, EC 2.7.1.48
   dCTP + uridine <=> dCDP + H+ + UMP  (cytoplasm)
   Genes: YALI0E31009g
   Note: Reaction curated by previous model reconstruction (iNL895, iYL619_PCP, etc.)

27. nucleoside diphosphate kinase, EC 2.7.4.6
   ATP + dCDP <=> ADP + dCTP  (cytoplasm)
   Genes: YALI0F09229g
   Note: Reaction included due to orthology with S. cerevisiae gene, added by getModelFromHomology

28. dCTP deaminase, EC 3.5.4.12
   dCTP + H+ + H2O => ammonium + dUTP  (cytoplasm)
   Genes: YALI0C23210g
   Note: Reaction included due to orthology and bidirectional BLAST with S. cerevisiae gene, added by getModelFromHomology

29. dUTP diphosphatase, EC 3.6.1.23
   dUTP + H2O => diphosphate + dUMP + H+  (cytoplasm)
   Genes: YALI0F19448g
   Note: Reaction included due to orthology with S. cerevisiae gene, added by getModelFromHomology

30. dCMP deaminase, EC 3.5.4.12
   dCMP + H+ + H2O <=> ammonium + dUMP  (cytoplasm)
   Genes: YALI0C23210g
   Note: Reaction included due to orthology and bidirectional BLAST with S. cerevisiae gene, added by getModelFromHomology

31. thymidylate synthase, EC 2.1.1.45
   5,10-methylenetetrahydrofolate + dUMP => dihydrofolic acid + dTMP  (cytoplasm)
   Genes: YALI0C10901g
   Note: Reaction included due to orthology and bidirectional BLAST with S. cerevisiae gene, added by getModelFromHomology

32. uridylate kinase (dUMP), EC 2.7.4.14
   ATP + dUMP <=> ADP + dUDP  (cytoplasm)
   Genes: YALI0F09339g
   Note: Reaction included due to orthology and bidirectional BLAST with S. cerevisiae gene, added by getModelFromHomology

33. nucleoside diphosphate kinase, EC 2.7.4.6
   ATP + dUDP <=> ADP + dUTP  (cytoplasm)
   Genes: YALI0F09229g
   Note: Reaction included due to orthology with S. cerevisiae gene, added by getModelFromHomology

34. dUTP:uridine 5'-phosphotransferase, EC 2.7.1.48
   dUTP + uridine <=> dUDP + H+ + UMP  (cytoplasm)
   Genes: YALI0E31009g
   Note: Reaction curated by previous model reconstruction (iNL895, iYL619_PCP, etc.)

35. dUTP:cytidine 5'-phosphotransferase, EC 2.7.1.48
   cytidine + dUTP <=> CMP + dUDP + H+  (cytoplasm)
   Genes: YALI0E31009g
   Note: Reaction curated by previous model reconstruction (iNL895, iYL619_PCP, etc.)

36. dCTP:cytidine 5'-phosphotransferase, EC 2.7.1.48
   cytidine + dCTP <=> CMP + dCDP + H+  (cytoplasm)
   Genes: YALI0E31009g
   Note: Reaction curated by previous model reconstruction (iNL895, iYL619_PCP, etc.)

37. uridine kinase (GTP:uridine), EC 2.7.1.48
   GTP + uridine => GDP + H+ + UMP  (cytoplasm)
   Genes: YALI0E31009g
   Note: Reaction included due to orthology and bidirectional BLAST with S. cerevisiae gene, added by getModelFromHomology

38. uridine hydrolase, EC 3.2.2.3
   H2O + uridine => D-ribose + uracil  (cytoplasm)
   Genes: YALI0F03597g
   Evidence: PMID 23670538
   Note: Reaction included due to orthology and bidirectional BLAST with S. cerevisiae gene, added by getModelFromHomology

39. uracil phosphoribosyltransferase, EC 2.4.2.9
   PRPP + uracil => diphosphate + UMP  (cytoplasm)
   Genes: YALI0F31273g
   Note: Reaction included due to orthology and bidirectional BLAST with S. cerevisiae gene, added by getModelFromHomology

40. cytidine kinase (GTP), EC 2.7.1.48
   cytidine + GTP => CMP + GDP + H+  (cytoplasm)
   Genes: YALI0E31009g
   Note: Reaction included due to orthology and bidirectional BLAST with S. cerevisiae gene, added by getModelFromHomology

41. cytosine deaminase, EC 3.5.4.1
   cytosine + H+ + H2O => ammonium + uracil  (cytoplasm)
   Genes: YALI0F22517g
   Note: Reaction included due to orthology with S. cerevisiae gene, added by getModelFromHomology

42. deoxycytidine deaminase, EC 3.5.4.5
   deoxycytidine + H+ + H2O => 2'-deoxyuridine + ammonium  (cytoplasm)
   Genes: YALI0D17072g
   Note: Reaction included due to orthology with S. cerevisiae gene, added by getModelFromHomology

43. dihydoorotic acid dehydrogenase, EC 1.3.98.1
   (S)-dihydroorotate + fumarate => orotate + succinate  (cytoplasm)
   Genes: YALI0D18920g
   Evidence: PMID 1409592
   Note: Identified by MENECO to produce biomass components

44. orotate phosphoribosyltransferase, EC 2.4.2.10
   diphosphate + orotidine 5'-(dihydrogen phosphate) <=> orotate + PRPP  (cytoplasm)
   Genes: YALI0F21527g
   Note: Reaction included due to orthology and bidirectional BLAST with S. cerevisiae gene, added by getModelFromHomology

45. L-allo-threonine dehydrogenase, EC 1.1.1.381
   L-allothreonine + NADP(+) <=> H+ + L-2-amino-3-oxobutanoate + NADPH  (cytoplasm)
   Genes: YALI0C07414g
   Evidence: PMID 12535615
   Note: Reaction included due to orthology and bidirectional BLAST with S. cerevisiae gene, added by getModelFromHomology

46. L-serine dehydrogenase, EC 1.1.1.381
   L-serine + NADP(+) => H+ + L-alpha-formylglycine + NADPH  (cytoplasm)
   Genes: YALI0C07414g
   Evidence: PMID 12535615
   Note: Reaction included due to orthology and bidirectional BLAST with S. cerevisiae gene, added by getModelFromHomology

47. nucleoside diphosphatase, EC 3.6.1.5
   ADP + H2O => AMP + H+ + phosphate  (cytoplasm)
   Genes: YALI0C19712g
   Evidence: PMID 10409709
   Note: Reaction included due to orthology and bidirectional BLAST with S. cerevisiae gene, added by getModelFromHomology

48. nucleoside diphosphatase, EC 3.6.1.5
   GDP + H2O => GMP + H+ + phosphate  (cytoplasm)
   Genes: YALI0C19712g
   Evidence: PMID 10409709
   Note: Reaction included due to orthology and bidirectional BLAST with S. cerevisiae gene, added by getModelFromHomology

49. nucleoside diphosphatase, EC 3.6.1.5
   H2O + UDP => H+ + phosphate + UMP  (cytoplasm)
   Genes: YALI0C19712g
   Evidence: PMID 10409709
   Note: Reaction included due to orthology and bidirectional BLAST with S. cerevisiae gene, added by getModelFromHomology

50. nucleoside diphosphate kinase, EC 2.7.4.6
   ATP + GDP <=> ADP + GTP  (cytoplasm)
   Genes: YALI0F09229g
   Note: Reaction included due to orthology with S. cerevisiae gene, added by getModelFromHomology

51. nucleoside diphosphate kinase, EC 2.7.4.6
   ATP + dIDP <=> ADP + dITP  (cytoplasm)
   Genes: YALI0F09229g
   Note: Reaction included due to orthology with S. cerevisiae gene, added by getModelFromHomology

52. nucleoside triphosphatase, EC 3.6.1.5
   GTP + H2O => GDP + H+ + phosphate  (cytoplasm)
   Genes: YALI0C19712g
   Evidence: PMID 10409709
   Note: Reaction included due to orthology and bidirectional BLAST with S. cerevisiae gene, added by getModelFromHomology

53. nucleoside-diphosphate kinase (ATP:UDP), EC 2.7.4.6
   ATP + UDP <=> ADP + UTP  (cytoplasm)
   Genes: YALI0F09229g
   Note: Reaction included due to orthology with S. cerevisiae gene, added by getModelFromHomology

54. CTP synthase (glutamine), EC 6.3.4.2
   ATP + H2O + L-glutamine + UTP => ADP + CTP + 2 H+ + L-glutamate + phosphate  (cytoplasm)
   Genes: YALI0B05368g
   Note: Reaction included due to orthology and bidirectional BLAST with S. cerevisiae gene, added by getModelFromHomology

55. nucleoside diphosphate kinase, EC 2.7.4.6
   ATP + CDP <=> ADP + CTP  (cytoplasm)
   Genes: YALI0F09229g
   Note: Reaction included due to orthology with S. cerevisiae gene, added by getModelFromHomology

56. nucleoside triphosphatase, EC 3.6.1.5
   CTP + H2O => CDP + H+ + phosphate  (cytoplasm)
   Genes: YALI0C19712g
   Note: Reaction included due to orthology and bidirectional BLAST with S. cerevisiae gene, added by getModelFromHomology

57. nucleoside diphosphatase, EC 3.6.1.5
   CDP + H2O => CMP + H+ + phosphate  (cytoplasm)
   Genes: YALI0C19712g
   Note: Reaction included due to orthology and bidirectional BLAST with S. cerevisiae gene, added by getModelFromHomology

58. ribonucleotide reductase, EC 1.17.4.1
   CDP + TRX1 => dCDP + H2O + TRX1 disulphide  (cytoplasm)
   Genes: YALI0B03630g or YALI0D03333g or YALI0F31735g

59. CTP synthase (NH3), EC 6.3.4.2
   ammonium + ATP + UTP => ADP + CTP + 2 H+ + phosphate  (cytoplasm)
   Genes: YALI0B05368g
   Note: Reaction included due to orthology and bidirectional BLAST with S. cerevisiae gene, added by getModelFromHomology

60. nucleoside triphosphatase, EC 3.6.1.5
   H2O + UTP => H+ + phosphate + UDP  (cytoplasm)
   Genes: YALI0C19712g
   Evidence: PMID 10409709
   Note: Reaction included due to orthology and bidirectional BLAST with S. cerevisiae gene, added by getModelFromHomology

61. UTP:cytidine 5'-phosphotransferase, EC 2.7.1.48
   cytidine + UTP <=> CMP + H+ + UDP  (cytoplasm)
   Genes: YALI0E31009g
   Note: Reaction curated by previous model reconstruction (iNL895, iYL619_PCP, etc.)

62. Uridine triphosphate pyrophosphohydrolase, EC 3.6.1.19
   H2O + UTP => diphosphate + H+ + UMP  (cytoplasm)
   Genes: YALI0B22924g
   Note: Reaction included from KEGG

63. orotidine-5'-phosphate decarboxylase, EC 4.1.1.23
   H+ + orotidine 5'-(dihydrogen phosphate) => CO2 + UMP  (cytoplasm)
   Genes: YALI0E26741g
   Note: Identified by MENECO to produce biomass components

64. purine-nucleoside phosphorylase, EC 2.4.2.1, 2.4.2.28, 3.2.2.3
   nicotinamide ribose + phosphate => alpha-D-ribose 1-phosphate + H+ + nicotinamide  (cytoplasm)
   Genes: YALI0F03597g and YALI0B13420g and YALI0F30129g
   Evidence: PMID 17482543
   Note: Reaction included due to orthology and bidirectional BLAST with S. cerevisiae gene, added by getModelFromHomology

65. guanosine phosphorylase, EC 2.4.2.1
   guanosine + phosphate <=> alpha-D-ribose 1-phosphate + guanine  (cytoplasm)
   Genes: YALI0F30129g
   Evidence: PMID 23670538
   Note: Reaction included due to orthology and bidirectional BLAST with S. cerevisiae gene, added by getModelFromHomology

66. inosine phosphorylase, EC 2.4.2.1
   inosine + phosphate <=> alpha-D-ribose 1-phosphate + hypoxanthine  (cytoplasm)
   Genes: YALI0F30129g
   Evidence: PMID 23670538
   Note: Reaction included due to orthology and bidirectional BLAST with S. cerevisiae gene, added by getModelFromHomology

67. guanosine phosphorylase, EC 2.4.2.1
   guanosine + phosphate <=> alpha-D-ribose 1-phosphate + guanine  (mitochondrion)
   Genes: YALI0F30129g
   Evidence: PMID 23670538
   Note: Reaction included due to orthology and bidirectional BLAST with S. cerevisiae gene, added by getModelFromHomology

68. ribonucleotide reductase, EC 1.17.4.1
   ADP + TRX1 => dADP + H2O + TRX1 disulphide  (cytoplasm)
   Genes: YALI0B03630g or YALI0D03333g or YALI0F31735g

69. ribonucleotide reductase, EC 1.17.4.1
   ADP + TRX1 => dADP + H2O + TRX1 disulphide  (nucleus)
   Genes: YALI0B03630g or YALI0D03333g or YALI0F31735g

70. ribonucleotide reductase, EC 1.17.4.1
   CDP + TRX1 => dCDP + H2O + TRX1 disulphide  (nucleus)
   Genes: YALI0B03630g or YALI0D03333g or YALI0F31735g

71. ribonucleotide reductase, EC 1.17.4.1
   GDP + TRX1 => dGDP + H2O + TRX1 disulphide  (cytoplasm)
   Genes: YALI0B03630g or YALI0D03333g or YALI0F31735g

72. ribonucleotide reductase, EC 1.17.4.1
   GDP + TRX1 => dGDP + H2O + TRX1 disulphide  (nucleus)
   Genes: YALI0B03630g or YALI0D03333g or YALI0F31735g

73. UMP kinase, EC 2.7.4.14
   ATP + UMP <=> ADP + UDP  (nucleus)
   Genes: YALI0F09339g
   Note: Reaction included due to orthology and bidirectional BLAST with S. cerevisiae gene, added by getModelFromHomology

74. uridylate kinase (dUMP), EC 2.7.4.14
   ATP + dUMP <=> ADP + dUDP  (nucleus)
   Genes: YALI0F09339g
   Note: Reaction included due to orthology and bidirectional BLAST with S. cerevisiae gene, added by getModelFromHomology

75. ribonucleotide reductase, EC 1.17.4.1
   UDP + TRX1 => TRX1-disulphide + dUDP + H2O  (cytoplasm)
   Genes: YALI0F31735g or (YALI0B03630g and YALI0F01496g)
   Note: Reaction curated by previous model reconstruction (iNL895, iYL619_PCP, etc.)

76. ribonucleotide reductase, EC 1.17.4.1
   UDP [nucleus] + TRX1 [nucleus] => TRX1-disulphide [nucleus] + dUDP [nucleus] + H2O [cytoplasm]
   Genes: YALI0F31735g or (YALI0B03630g and YALI0F01496g)
   Note: Reaction curated by previous model reconstruction (iNL895, iYL619_PCP, etc.)

77. ATP:cytidine 5'-phosphotransferase, EC 2.7.1.48
   ATP + cytidine <=> ADP + CMP + H+  (cytoplasm)
   Genes: YALI0E31009g
   Note: Reaction curated by previous model reconstruction (iNL895, iYL619_PCP, etc.)

Subsystem: Pyrimidine metabolism